Thiamine diphosphate biosynthesis in Nitrosomonas eutropha (strain DSM 101675 / C91 / Nm57)

Class: Cofactor biosynthesis

Member: Phosphomethylpyrimidine synthase, gene thiC (Neut_0196), UniProt Q0AJI9, EC 4.1.99.17
  5-amino-1-(5-phospho-beta-D-ribosyl)imidazole + S-adenosyl-L-methionine = 4-amino-2-methyl-5-(phosphooxymethyl)pyrimidine + CO + 5'-deoxyadenosine + formate + L-methionine + 3 H(+) [RHEA:24840]
  Cofactors: [4Fe-4S] cluster
  Evidence for the pathway: by sequence model
Member: Thiazole synthase, gene thiG (Neut_0323), UniProt Q0AJ67, EC 2.8.1.10
  [ThiS sulfur-carrier protein]-C-terminal-Gly-aminoethanethioate + 2-iminoacetate + 1-deoxy-D-xylulose 5-phosphate = [ThiS sulfur-carrier protein]-C-terminal Gly-Gly + 2-[(2R,5Z)-2-carboxy-4-methylthiazol-5(2H)-ylidene]ethyl phosphate + 2 H2O + H(+) [RHEA:26297]
  Location: Cytoplasm
  Function: Catalyzes the rearrangement of 1-deoxy-D-xylulose 5-phosphate (DXP) to produce the thiazole phosphate moiety of thiamine. Sulfur is provided by the thiocarboxylate moiety of the carrier protein ThiS. In vitro, sulfur can be provided by H(2)S.
  Evidence for the pathway: by sequence model

Sub-pathway: thiamine phosphate from 4-amino-2-methyl-5-diphosphomethylpyrimidine and 4-methyl-5-(2-phosphoethyl)-thiazole
Step 1 of 1: Thiamine-phosphate synthase, gene thiE (Neut_1538), UniProt Q0AFV0, EC 2.5.1.3
  2-[(2R,5Z)-2-carboxy-4-methylthiazol-5(2H)-ylidene]ethyl phosphate + 4-amino-2-methyl-5-(diphosphooxymethyl)pyrimidine + 2 H(+) = thiamine phosphate + CO2 + diphosphate [RHEA:47844]
  2-(2-carboxy-4-methylthiazol-5-yl)ethyl phosphate + 4-amino-2-methyl-5-(diphosphooxymethyl)pyrimidine + 2 H(+) = thiamine phosphate + CO2 + diphosphate [RHEA:47848]
  4-methyl-5-(2-phosphooxyethyl)-thiazole + 4-amino-2-methyl-5-(diphosphooxymethyl)pyrimidine + H(+) = thiamine phosphate + diphosphate [RHEA:22328]
  Cofactors: Mg(2+)
  Function: Condenses 4-methyl-5-(beta-hydroxyethyl)thiazole monophosphate (THZ-P) and 2-methyl-4-amino-5-hydroxymethyl pyrimidine pyrophosphate (HMP-PP) to form thiamine monophosphate (TMP).
  Evidence for the pathway: by sequence model
